Relations of Homo sapiens KYNU in Recon X, through Pathway Commons
These relations were computed from reaction records, so a cited paper may support only one of the underlying steps.

KYNU catalyses a step that follows the step catalysed by KMO [PMID 9180257, 9237672, 10672018]; KYAT1 [PMID 8908429, 9180257, 10559215, 10756023]; TDO2 [PMID 8666386].
KYNU catalyses a step that precedes the step catalysed by ACSS1 [PMID 4140137, 4190298, 9180257]; ACSS2 [PMID 4140137, 4190298, 9180257]; ACSS3 [PMID 4140137, 4190298, 9180257]; CNDP1 [PMID 4919261, 6993048, 9180257, 12473676, 20178671]; CNDP2 [PMID 4919261, 6993048, 9180257, 12473676, 20178671]; GGT1 [PMID 9180257, 15469854]; GPT [PMID 1931970, 9180257, 11863375]; GPT2 [PMID 9180257, 11863375]; HAAO [PMID 7514594, 9180257, 12007609]; PLPBP [PMID 9180257]; SLC1A4 [PMID 9180257, 14530974]; SLC1A5 [PMID 8702519, 9180257, 10698697, 14530974]; SLC36A1 [PMID 9180257, 11390972, 11959859]; SLC38A3 [PMID 9180257, 10823827, 12845534]; SLC38A5 [PMID 9180257, 10823827, 12845534]; SLC3A1 [PMID 9180257, 10958334, 11546643, 18195088, 19184091]; SLC3A2 [PMID 9180257, 10734121, 10863037, 14770310]; SLC7A10 [PMID 9180257, 10734121, 10863037, 14770310]; SLC7A5 [PMID 9180257, 14770309, 14770310]; SLC7A6 [PMID 9180257, 14770309, 14770310]; SLC7A9 [PMID 9180257, 10958334, 11546643, 18195088, 19184091].
KYNU controls consumption of 3-hydroxy-L-kynurenine [PMID 9180257]; L-kynurenine [PMID 9180257]; N-formyl-L-kynurenine.
KYNU controls production of 3-hydroxyanthranilate [PMID 9180257]; L-alanine [PMID 9180257]; N-formylanthranilate; anthranilate [PMID 9180257].